Automatic matches of the figure's words to Homo sapiens gene names (unchecked): ESRRA, SLC33A1, PGC

Caption: Multiple signaling pathways have been implicated in driving mitochondrial decline with age. Besides reduced activity of the PGC/ERRα network (see text) Angiotensin II has been suggested to play a role as activation of the Angiotensin receptor type I (AT-1) impairs mitochondrial biogenesis and mitochondrial respiratory chain activity and deletion of the AT-1 in mice is associated with increased number of mitochondria, decreased ROS induced oxidative damage, and improved cardiac function. Elevated norepinephrine and activation of β-adrenergic receptors in the heart increases ROS, impairs mitochondrial function and deletion of AC5 (the predominant isoform of adenyl cyclase in the heart), and protects from oxidative stress through activation of the RAF/MEK/ERK signaling pathway. Similarly, β-receptor blockade with carvedilol reduces oxidative stress levels in the heart., The insulin/IGF-1 pathway has been suggested to play a protective role, based on findings in mice deficient for either the insulin (CIRKO), the insulin-like growth factor 1 (IGF-1), or both receptors (MI2RKO)., These mice have varying degrees of reduced oxidative phosphorylation with decreased ATP generation, increased ROS, reduced tricarboxylic acid cycle and fatty acid oxidation genes, and impaired cardiac function. Of the 7 mammalian sirtuins, Sirtuin 1 and Sirtuin 3 have been particularly implicated in delaying cardiac aging and protecting from oxidative stress. Illustration credit: Cosmocyte/Ben Smith.
Paper: Telomeres and Mitochondria in the Aging Heart. Javid Moslehi, et al. Circ Res. ;110(9):1226-1237. PMC3718635, F1
Pathway figure: Telomeres and Mitochondria in the Aging Heart
